ADGRE5 (adhesion G protein-coupled receptor E5)
Homo sapiens, PhosphoSitePlus regulatory sites

Protein type: GPCR, family 2; Membrane protein, integral; Membrane protein, multi-pass; Receptor, GPCR
UniProt: P48960

Modified sites with a known effect (4):
- T816 phosphorylation: KYSEFTStTSGTGHN | function: molecular association, regulation; phosphorylation | protein binding: ARRB2 (induced) | note: induces ERK phosphorylation | PMID 37938973
- S818 phosphorylation: SEFTSTTsGTGHNQT | function: molecular association, regulation; phosphorylation | protein binding: ARRB2 (induced) | note: induces ERK phosphorylation | PMID 37938973
- T820 phosphorylation: FTSTTSGtGHNQTRA | function: molecular association, regulation; phosphorylation | protein binding: ARRB2 (induced) | note: induces ERK phosphorylation | PMID 37938973
- S833 phosphorylation: RALRASEsGI_____ | function: molecular association, regulation; intracellular localization | process: cytoskeletal reorganization; signaling pathway regulation; cell adhesion, inhibited | protein binding: DLG1 (disrupted) | PMID 30134161
